Organism: Homo sapiens
Assembly: Heterodimer

Components:
- GTP(4-) (CHEBI:37565), 1 copy
- GDP(3-) (CHEBI:58189), 1 copy
- RRAGB (Ras-related GTP-binding protein B, UniProt Q5VZM2), 1 copy
- RRAGD (Ras-related GTP-binding protein D, UniProt Q9NQL2), 1 copy

EC: 3.6.5
Rhea reactions: RHEA:19669
Reactome: R-HSA-5653945
hu.MAP: huMAP3_01903.1
Evidence: physical interaction evidence used in manual assertion (ECO:0000353); intact:EBI-993079
References: PMID 23723238, PMID 31601764, PMID 36097072

Complex: RAG guanosine triphosphatase complex, RAGB-RAGD variant
Complex Portal accession: CPX-767
Also called: Rag B/D complex

GTPase which is tethered to lysosomal membranes through its association with the Ragulator complex (CPX-4741). High amino acid levels drive GTP binding and the resulting active complex binds to RPTOR (Q8N122) thus recruiting the mTORC1 complex (CPX-503) to the lysosomal surface. Amino acid deprivation induces the conversion of the complex to its inactive GDP-bound state. GATOR1 (CPX-6226) functions as a GTPase activating protein (GAP) complex and stimulates RRAGB GTPase activity to turn it into its inactive GDP-bound form.

Properties: RAG heterodimers are only active for mTORC1 binding when RRAGA or RRAGB is GTP-bound and RRAGC or RRAGD is GDP-bound GTP binding to one RRAG protein locks the heterodimer to prevent GTP binding and induces GTP hydrolysis by the other subunit.

Gene Ontology: GTPase activity (GO:0003924); positive regulation of TORC1 signaling (GO:1904263); Gtr1-Gtr2 GTPase complex (GO:1990131)